Ergothioneine
Rattus norvegicus, Comparative Toxicogenomics Database, MeSH D004880

Interactions in context:
- Ergothioneine inhibits the reaction [[Iron-Dextran Complex results in increased abundance of Iron] which results in decreased phosphorylation of AKT1 protein] (PMID 33580994)
- Ergothioneine inhibits the reaction [[Iron-Dextran Complex results in increased abundance of Iron] which results in increased activity of CASP3 protein] (PMID 33580994)
- Ergothioneine inhibits the reaction [[Iron-Dextran Complex results in increased abundance of Iron] which results in decreased activity of CAT protein] (PMID 33580994)
- Ergothioneine inhibits the reaction [[Iron-Dextran Complex results in increased abundance of Iron] which results in increased phosphorylation of FOS protein] (PMID 33580994)
- Ergothioneine inhibits the reaction [[Iron-Dextran Complex results in increased abundance of Iron] which results in increased activity of GPT protein] (PMID 33580994)
- Ergothioneine inhibits the reaction [[Iron-Dextran Complex results in increased abundance of Iron] which results in increased expression of IL6 protein] (PMID 33580994)
- Ergothioneine inhibits the reaction [[Iron-Dextran Complex results in increased abundance of Iron] which results in decreased expression of PIK3CA protein] (PMID 33580994)
- Ergothioneine inhibits the reaction [[Iron-Dextran Complex results in increased abundance of Iron] which affects the localization of RELA protein] (PMID 33580994)
- Ergothioneine inhibits the reaction [[Iron-Dextran Complex results in increased abundance of Iron] which results in increased expression of TNF protein] (PMID 33580994)

Effects on cell and tissue processes:
- Ergothioneine inhibits the reaction [[[Iron-Dextran Complex results in increased abundance of Iron] which affects glutathione metabolic process] which results in decreased abundance of Glutathione], in Liver (PMID 33580994)
- Ergothioneine inhibits the reaction [[Iron-Dextran Complex results in increased abundance of Iron] which results in decreased glutathione peroxidase activity], in Liver (PMID 33580994)
- Ergothioneine inhibits the reaction [[Iron-Dextran Complex results in increased abundance of Iron] which results in increased L-aspartate:2-oxoglutarate aminotransferase activity], in Serum (PMID 33580994)
- Ergothioneine inhibits the reaction [[[Iron-Dextran Complex results in increased abundance of Iron] which affects lipid catabolic process] which results in increased abundance of Malondialdehyde], in Liver (PMID 33580994)
- Ergothioneine inhibits the reaction [[[Iron-Dextran Complex results in increased abundance of Iron] which affects protein import into nucleus] which affects the import of RELA protein], in Liver (PMID 33580994)
- Ergothioneine inhibits the reaction [[Iron-Dextran Complex results in increased abundance of Iron] which results in increased protein oxidation], in Liver (PMID 33580994)
- Ergothioneine inhibits the reaction [[Iron-Dextran Complex results in increased abundance of Iron] which results in decreased superoxide dismutase activity], in Liver (PMID 33580994)
